Organism: Homo sapiens
Type: enzyme
EC: 2.7.11.1
Location: Nucleus
General function: Involved in ATP binding
Specific function: Acts as a positive regulator of apoptosis
Domains: Pkinase (PF00069)

Associated metabolites:
Adenosine triphosphate; ADP

Gene Ontology:
Function: adenyl ribonucleotide binding; catalytic activity; protein kinase activity; protein serine/threonine kinase activity; binding; transferase activity; transferase activity, transferring phosphorus-containing groups; kinase activity; nucleoside binding; purine nucleoside binding; atp binding; adenyl nucleotide binding
Process: metabolic process; cellular metabolic process; protein amino acid phosphorylation; phosphorylation; phosphate metabolic process; phosphorus metabolic process

References:
PMID 15489334, PMID 18669648, PMID 19369195, PMID 12690205, PMID 17344846, PMID 9786912

Protein: Serine/threonine-protein kinase 17A (gene STK17A, UniProt Q9UEE5, HMDBP01529, locus 7p13); also called DAP kinase-related apoptosis-inducing protein kinase 1